Causal activity model. Organism: Xenopus tropicalis.

1. DNA-binding transcription factor activity, enabled by sox17b [morpholino experiment: PMID 32894225]
   is causally upstream of or within, negative effect (-) step 6 (mRNA transcription) [morpholino experiment: PMID 32894225]; step 5 (mRNA transcription) [morpholino experiment: PMID 32894225]
   is causally upstream of or within, positive effect (+) step 2 (mRNA transcription) [morpholino experiment: PMID 32894225]
2. mRNA transcription
   input: six1
   is causally upstream of or within step 7 (mesendoderm development) [morpholino experiment: PMID 32894225]
3. transcription factor binding, enabled by ctnnb1 [morpholino experiment: PMID 32894225]
   input: sox17b [PMID 23024173]
   part of: beta-catenin-TCF complex assembly [PMID 32894225]
4. beta-catenin-TCF complex assembly
   is causally upstream of or within, positive effect (+) step 6 (mRNA transcription) [morpholino experiment: PMID 32894225]; step 5 (mRNA transcription) [morpholino experiment: PMID 32894225]
5. mRNA transcription
   input: lhx5 [PMID 32894225]
   is causally upstream of or within ectoderm development [morpholino experiment: PMID 32894225]
6. mRNA transcription
   input: dkk1
   is causally upstream of or within step 7 (mesendoderm development) [morpholino experiment: PMID 32894225]
7. mesendoderm development
   is causally upstream of or within digestive tract development [author statement without traceable support: PMID 32894225]

Gene products: ctnnb1, dkk1, lhx5, six1, sox17b

Model: Xenopus sox17b and ctnnb1 in endoderm development